HECT-Type E3 Ligase in the Development of Cardiac Disease
The Role of HECT-Type E3 Ligase in the Development of Cardiac Disease. Jun Goto, et al. Int J Mol Sci. 2021 Jun;22(11):6065. PMC8199989, F2

A simplified model depicting the function of ITCH in the development of cardiac hypertrophy, myocardial infarction, and doxorubicin-induced cardiomyopathy. ITCH targets disheveled protein for ubiquitin-proteasome degradation, resulting in inhibition of the Wnt/β-catenin signaling pathway; ITCH attenuates cardiac hypertrophy induced by pressure overload. ITCH targets thioredoxin-interacting protein for ubiquitin–proteasome degradation and ameliorates reactive oxygen species-induced cardiotoxicity through the thioredoxin system in myocardial infarction and doxorubicin-induced cardiomyopathy models. Circ ITCH absorbs miR-330-5p, resulting in the activation of miR-330-5p targets (SIRT6, BIRC5, and ATP2A2), thereby ameliorating doxorubicin-induced cardiomyopathy by reducing DNA damage, cell death, and calcium handling defects. LRP5/6, low-density lipoprotein receptor-related protein 5/6; Circ ITCH, circular RNA ITCH; miR, microRNA; SIRT6, sirtuin 6; BIRC5, baculoviral IAP repeat containing 5; ATP2A2, ATPase sarcoplasmic/endoplasmic reticulum Ca2+ transporting 2; Ca2+, calcium.

Automatic matches of the figure's words to Homo sapiens gene names (unchecked): LRP6, LRP5, GSK3B, CTNNB1, ITCH, SIRT6, TXNIP, BIRC5, ATP2A2
Automatic matches of the figure's words to Mus musculus gene names (unchecked): Lrp6, Lrp5, Gsk3b, Ctnnb1, Itch, Sirt6, Txnip, Birc5, Atp2a2
